Research progress of sophoridine’s pharmacological activities and its molecular mechanism: an updated review
Research progress of sophoridine’s pharmacological activities and its molecular mechanism: an updated review. Yiwei Chen, et al. Front Pharmacol. 2023;14:1126636. PMC10311568, F2

Sophoridine is involved in cell cycle arrest through different pathways. (1) Downregulation of Cyclin D1 protein expression in G0/G1 phase induces cell cycle arrest; (2) Inhibition of PTEN/AKT signal pathway in G1/S phase; (3) Inhibition of ERK/JNK signal pathway; (4) Inhibition of ESRRG/β-catenin signal pathway and downregulation of CDK2 protein expression.

Candidate Homo sapiens genes, from OCR of the figure and alias matching: CDK2, ESRRG, CTNNB1, PTEN
